3-Fluorobenzoate degradation pathway (EAWAG Biocatalysis/Biodegradation Database)

3-Fluorobenzoate Pathway Map
3-Fluorobenzoic acid is a fluorinated organic compound. Little attention has been given to the biodegradation of these compounds. The uses of fluorinated aromatic compounds include herbicides, pesticides, insecticides, refrigerants, and anesthetics (B. D. Key, R. D. Howell, & C. S. Criddle (1997) Environ Sci Technol 31:2445-2454). Fluoroorganics are more stable than their chlorine analogues due to the stability of the C-F bond, which is 25 kcal/mol stronger than the C-Cl bond (D. F. McMillen & D. M. Golden (1982) Ann Rev Phys Chem 33:493). Fluoroorganics pose a potential human health concern. Industrial workers exposed to fluroorganics were shown to have higher serum organic fluorine concentrations than individuals not exposed to fluroorganics (Ubel et al., 1980). The health effects of acute fluoride toxicity are well known; however, it is unclear whether fluorinated organic compounds result in the same problems (Akiniwa. K. (1997) Fluoride 30(2): 89-104).
In organisms that have been surveyed, metabolism of 2-fluorobenzoate and 4-fluorobenzoate is more common than that of 3-fluorobenzoate (Song et al., 2000). Two pathways of 3-fluorobenzoate degradation have been described. In one pathway, degradation is initiated by 1,2-dioxygenation of 3-fluorobenzoate to give 3-fluorohexadiene-cis,cis-1,2-diol-1-carboxylate. This is converted to 3-fluorocatechol, which is slowly metabolized to 2-fluoro-cis,cis-muconate, which is not metabolized further (Schreiber et al., 1980) , leading to accumulation of cytotoxic 3-fluorocatechol. Alternatively, metabolism can begin with 1,6-dioxygenation of 3-fluorobenzoate, which is converted to 5-fluorocyclohexadiene-cis,cis-1,2-diol-1-carboxylate and then sequentially to 4-fluorocatechol, 3-fluoro-cis,cis-muconate, and eventually oxoadipate, which can enter central metabolism (K. H. Engesser, G. Auling, J. Busse, & H.-J. Knackmuss (1990) Arch Microbiol 153:193-199). Fluoride is also released in this pathway. Both pathways are present in strains that metabolize 3-fluorobenzoate, but metabolic flux through each pathway varies among the organisms (Engesser et al., 1990). Cells of Acinetobacter calcoaceticus NCIB 8250 (Clarke et al., 1975) and Pseudomonas sp. B13 (Schreiber et al., 1980) grown on benzoate or 3-chlorobenzoate, respectively, metabolized 3-fluorobenzoate, but the strains could not grow on the compound as a carbon and energy source. In these organisms, the major pathway of 3-fluorobenzoate degradation begins with 1,2-dioxygenation. Strain FLB 300 (alpha-2-subclass of Proteobacteria, Agrobacterium-Rhizobium branch) (Engesser et al., 1990) and Sphingomonas sp. HB-1 (Boersma et al., 2004) were able to grow using 3-fluorobenzoate as a sole carbon and energy source. In these strains that can assimilate 3-fluorobenzoate, the major pathway begins with 1,6-dioxygenation of the substrate, thereby reducing the amount of the toxic 3-fluorocatechol intermediate that is produced.
Organisms known to start this pathway: Acinetobacter calcoaceticus; Paracoccus denitrificans; Pseudomonas sp. B13; Sphingomonas sp. HB-1.

Reactions in order from the starting compound:
1. benzoate 1,2-dioxygenase (EC 1.14.12.10): 3-Fluorobenzoate + NADH + H+ + O2 => 5-Fluorocyclohexadiene-cis,cis-1,2-diol-1-carboxylate + NAD+; rule bt0368: 1-carboxy-2-unsubstituted Aromatic to 1-Carboxy-1,2-dihydroxy-2-hydroaromatic; reference: Yamaguchi M, Fujisawa H. J Biol Chem (1980) 255(11): 5058-63.
2. benzoate 1,2-dioxygenase (EC 1.14.12.10): 3-Fluorobenzoate + NADH + H+ + O2 => 3-Fluorocyclohexadiene-cis,cis-1,2-diol-1-carboxylate + NAD+; rule bt0368: 1-carboxy-2-unsubstituted Aromatic to 1-Carboxy-1,2-dihydroxy-2-hydroaromatic; reference: Yamaguchi M, Fujisawa H. J Biol Chem (1980) 255(11): 5058-63.
3. cis-diol dehydrogenase (EC 1.3.1.25): 5-Fluorocyclohexadiene-cis,cis-1,2-diol-1-carboxylate + NAD+ => 4-Fluorocatechol + NADH + CO2; rule bt0056: 1-Carboxy-1,2-dihydroxy-2-hydrobenzenoid to Catechol derivative; reference: Schreiber A, Hellwig M, Dorn E, Reineke W, Knackmuss HJ. Appl Environ Microbiol (1980) 39(1): 58-67.
4. cis-diol dehydrogenase (EC 1.3.1.25): 3-Fluorocyclohexadiene-cis,cis-1,2-diol-1-carboxylate + NAD+ => 3-Fluorocatechol + NADH + CO2; rule bt0056: 1-Carboxy-1,2-dihydroxy-2-hydrobenzenoid to Catechol derivative; reference: Schreiber A, Hellwig M, Dorn E, Reineke W, Knackmuss HJ. Appl Environ Microbiol (1980) 39(1): 58-67.
5. catechol 1,2-dioxygenase (EC 1.13.11.1): 3-Fluorocatechol + O2 => 2-Fluoro-cis,cis-muconate + 2H+; rule bt0254: vic-Dihydroxyaromatic to intradiol ring cleavage; reference: Schreiber A, Hellwig M, Dorn E, Reineke W, Knackmuss HJ. Appl Environ Microbiol (1980) 39(1): 58-67.

Text map:
                              3-Fluorobenzoate
                          Paracoccus denitrificans
                             Pseudomonas sp. B13
                            Sphingomonas sp. HB-1
                         Acinetobacter calcoaceticus
                                      |
                                      |
                        +-------------+-------------+
                        |                           |
                        |                           |
               benzoate |                           | benzoate
        1,2-dioxygenase |                           | 1,2-dioxygenase
                        |                           |
                        |                           |
                        v                           v
             3-Fluorocyclohexadiene-     5-Fluorocyclohexadiene-
                cis,cis-1,2-diol-           cis,cis-1,2-diol-
                  1-carboxylate               1-carboxylate
                        |                           |
                        |                           |
1,6-dihydroxycyclohexa- |                           | 1,6-dihydroxycyclohexa-
2,4-diene-1-carboxylate |                           | 2,4-diene-1-carboxylate
          dehydrogenase |                           | dehydrogenase
                        |                           |
                        |                           |
                        v                           v
                3-Fluorocatechol             4-Fluorocatechol
               Pseudomonas sp. B13                  |
                        |                           |
                        |                           |
                        |                           |
                        |                           |
                        |                           |
                        v                           v
            2-Fluoro-cis,cis-muconate             to the
                                             4-Fluorobenzoate
                                                 Pathway